MNXR175271: alanylphosphatidylglycerol synthase

Reaction: an L-alanyl-[tRNAPro] (MNXM162942) + L-1-PHOSPHATIDYL-GLYCEROL (MNXM730280) = a 1,2-diacyl-sn-glycero-3-phospho-1'-(3'-O-L-alanyl)-sn-glycerol (MNXM730780) + a tRNAAla (MNXM89576)
Not balanced or not checked.
EC numbers: 2.3.2.11 (alanylphosphatidylglycerol synthase)

The same reaction in each source database:
- ModelSEED rxn19084 (alanylphosphatidylglycerol synthase; ALANYLPHOSPHATIDYLGLYCEROL-SYNTHASE-RXN.c; L-alanyl-tRNA:phosphatidylglycerol alanyltransferase; O-alanylphosphatidylglycerol synthase; alanyl phosphatidylglycerol synthetase): Charged-ALA-tRNAs + L-1-PHOSPHATIDYL-GLYCEROL = 3-O-L-Alanyl-1-O-phosphatidylglycerol + ALA-tRNAs
